bupropion degradation

Organism: Mus musculus
Source: MouseCyc (gene list; steps from MetaCyc)

Identifier: PWY66-241
Pathway class: Degradation/Utilization/Assimilation - Other
Expected taxonomic range: Mammalia

Steps:
1. bupropion => 3-chlorobenzoate (RXN66-184)
2. 3-chlorobenzoate + glycine => m-chlorohippurate + H2O (RXN66-185)
3. bupropion => erythrohydrobupropion (EC 1.1; RXN66-183)
4. bupropion + NADPH + dioxygen => hydroxybupropion + NADP+ + H2O (EC 1.14.14.1; RXN66-181)
5. bupropion => threohydrobupropion (EC 1.1; RXN66-182)

Genes (38): Cyp3a41a, Cyp3a25, Cyp3a16, Cyp3a13, Cyp3a11, Cyp2s1, Cyp2e1, Cyp2b9, Cyp2b19, Cyp2b10, Cyp2a5, Cyp2a4, Cyp2a12, Cyp1a2, Cyp1a1, Cyp19a1, Cyp2d9, Cyp2d26, Cyp2d11, Cyp2d10, Cyp1b1, Cyp2c70, Cyp2c65, Cyp2c23, Cyp2c40, Cyp2c39, Cyp2c38, Cyp2c37, Cyp2c29, Cyp3a41b, Cyp2j6, Cyp2j5, Cyp4a12a, Cyp4b1, Cyp2u1, Cyp2c55, Cyp2c54, Cyp2c50
